# mmu-miR-467h

Organism: Mus musculus
Source: miRTarBase
Content: experimentally tested microRNA to target interactions; genes are those of the organism named

Weak evidence from HITS-CLIP, PMID 23142080 (4):
Ppara, Zc3h11a, Sh3rf2, Ing3

Weak evidence from HITS-CLIP, PMID 23597149 (4):
Mup13, Ceacam1, Runx1t1, Mup7

Weak evidence from HITS-CLIP, PMID 25083871 (3):
Edaradd, Tjp3, Nkap
